Pathway figure: Examples of functional networks of regulated genes shared by different tissues
Paper: A transcriptome multi-tissue analysis identifies biological pathways and genes associated with variations in feed efficiency of growing pigs. Florence Gondret, et al. BMC Genomics. 2017;18:244. PMC5361837, F4
Possible Homo sapiens genes, matched automatically to the figure's text: SFXN4, CLN3, SLC35B2, TRAP1, RAB35, SOD2, PSAP, CTSC, CAPNS1, PON3, TRIO, NTN1, OPTN, DST, DZIP1, PSMA3, ALKBH3, PLA2G12A, SMYD3, SLCO2B1, RPL39L, RPL14, MRPL9, RNR3, RPL3L
Possible Mus musculus genes, matched automatically to the figure's text: Sfxn4, Cln3, Slc35b2, Trap1, Rab35, Sod2, Psap, Ctsc, Capns1, Pon3, Trio, Il1, Ntn1, Optn, Dst, Dzip1, Psma3, Alkbh3, Pla2g12a, Smyd3, Slco2b1, Rpl39l, Rpl14, Mrpl9, Rpl3l

Caption: Examples of functional networks of regulated genes shared by different tissues. The 147 differentially expressed genes commonly listed in longissimus muscle, liver, perirenal and subcutaneous adipose tissues were submitted to Ingenuity® Pathway Analysis to visualize small networks of co-expressed genes. Highly-interconnected non-redundant networks were released from specified genes (represented as nodes) and relationships (represented as edges) between them or with neighboring genes were established based on literature records in the Ingenuity® Pathway Knowledge Base. This allows identifying functional networks related to response to oxidative stress, apoptosis, immunity and(or) protein metabolism. Two small functional networks are shown. More networks can be viewed in Additional files and . a Relationships through low density lipoproteins (LDL), between SOD2 and PON1 (response to oxidative stress), IL1 and CTSC (immunity) and NTN1 (apoptosis). b Relationship between different molecules acting in protein translation (RPL6, RPL14), protein catabolism (PSMA3, 26S proteasome, and heat-shock proteins HSP70) and protein transport (YWHAZ)
